Text mining of the figure suggests these Homo sapiens genes: HRAS, KRAS, NRAS, AKT2, AKT3, AKT1, PIK3CA, PIK3CG, PIK3R3, PIK3R4, PIK3CB, PIK3CD, PIK3R5, PIK3R6, BRAF, MAP2K1, MAP2K2, RPE65, CA2, MAPK3, MAPK1

Caption: Pictorial representation of the role of intracellular calcium in the pathophysiology of ADPKD. ADPKD: Autosomal dominant polycystic kidney disease; PI3K: Phosphatidylinositol-3-kinase. In a normal kidney epithelial cell, there is an increased level of intracellular calcium due to the proper functioning of polycystin-2 at the basolateral membrane and endoplasmic reticulum (not shown in the figure) along with other calcium ion channels. Increased calcium leads to the activation of PI3K that further activates the Akt. Akt leads to the inhibition of the proliferative factor; B-Raf and therefore abate the activation of other factors of Ras/Raf/MEK/ERK pathway (shown by the dashed line). In a renal epithelial cell with mutated polycystin-2, there is a low intracellular calcium level due to which B-Raf cannot get inhibited by the decreased formation of Akt that consequently leads to unabated cell proliferation (Mitobe et al. ; Li et al. )
Paper: Autosomal dominant polycystic kidney disease and pioglitazone for its therapy: a comprehensive review with an emphasis on the molecular pathogenesis and pharmacological aspects. Aryendu Kumar Saini, et al. Mol Med. 2020;26:128. PMC7731470, Fig. 2
Pathway figure: Pictorial representation of the role of intracellular calcium in the pathophysiology of ADPKD
